A human disease entry

Genes
* (MFM3) MYOT (myotilin)

Name of this disease: Spheroid body myopathy
KEGG disease H01291
Also called: Myofibrillar myopathy 3
Category: Nervous system disease; Musculoskeletal disease

Spheroid body myopathy (SBM) is a rare autosomal dominant neuromuscular disorder characterized by slowly progressing proximal muscle weakness and dysarthric nasal speech. The unique feature noted pathologically was the spheroid bodies found within the type I muscle fibers. SBM is caused by mutations in TTID/ MYOT. Myotilin induces actin filament bundling and stabilizes the assembled bundles.

Classification
* Human diseases in ICD-11 classification > 08 Diseases of the nervous system > Diseases of neuromuscular junction or muscle > Primary disorders of muscles > 8C72  Congenital myopathies

Cross-references
* ICD-11: 8C72.0Y
* MeSH: C563775
* OMIM: 609200

References
* Foroud T et al. A mutation in myotilin causes spheroid body myopathy. Neurology 65:1936-40 (2005) doi:10.1212/01.wnl.0000188872.28149.9a
